RHEA:67716: 2 oxidized [2Fe-2S]-[protein] + NADPH = 2 reduced [2Fe-2S]-[protein] + NADP(+) + H(+)

Left side:
- 2 x oxidized [2Fe-2S]-[protein]: GENERIC:17327; reactive part [2Fe-2S](2+) (CHEBI:33737)
- NADPH [NADPH(4−)]: CHEBI:57783; formula C21H26N7O17P3, charge -4; SMILES NC(=O)C1=CN([C@@H]2O[C@H](COP(=O)([O-])OP(=O)([O-])OC[C@H]3O[C@@H](n4cnc5c(N)ncnc54)[C@H](OP(=O)([O-])[O-])[C@@H]3O)[C@@H](O)[C@H]2O)C=CC1
Right side:
- 2 x reduced [2Fe-2S]-[protein]: GENERIC:17328; reactive part [2Fe-2S](1+) (CHEBI:33738)
- NADP(+) [NADP(3−)]: CHEBI:58349; formula C21H25N7O17P3, charge -3; SMILES NC(=O)c1ccc[n+]([C@@H]2O[C@H](COP(=O)([O-])OP(=O)([O-])OC[C@H]3O[C@@H](n4cnc5c(N)ncnc54)[C@H](OP(=O)([O-])[O-])[C@@H]3O)[C@@H](O)[C@H]2O)c1
- H(+) [hydron]: CHEBI:15378; formula H, charge 1; SMILES [H+]
Reaction SMILES (left to right): S1[Fe+]S[Fe+]1.S1[Fe+]S[Fe+]1.NC(=O)C1=CN([C@@H]2O[C@H](COP(=O)([O-])OP(=O)([O-])OC[C@H]3O[C@@H](N4C=NC5=C4N=CN=C5N)[C@H](OP(=O)([O-])[O-])[C@@H]3O)[C@@H](O)[C@H]2O)C=CC1>>S1[Fe]S[Fe+]1.S1[Fe]S[Fe+]1.NC(=O)C1=CC=C[N+]([C@@H]2O[C@H](COP(=O)([O-])OP(=O)([O-])OC[C@H]3O[C@@H](N4C=NC5=C4N=CN=C5N)[C@H](OP(=O)([O-])[O-])[C@@H]3O)[C@@H](O)[C@H]2O)=C1.[H+]
Status: approved, chemically balanced.
Gene Ontology function: GO:0160246 NADPH-iron-sulfur [2Fe-2S] protein oxidoreductase activity

Enzymes curated in Swiss-Prot (21 proteins, 21 organisms):
- Homo sapiens (Human): NDOR1, NADPH-dependent diflavin oxidoreductase 1 (Q9UHB4; physiological direction left-to-right; experimental; PMID:23596212, PMID:28648056)
- Saccharomyces cerevisiae (strain ATCC 204508 / S288c) (Baker's yeast): TAH18, NADPH-dependent diflavin oxidoreductase 1 (Q12181; physiological direction left-to-right; experimental; PMID:20802492)
- Arabidopsis thaliana (Mouse-ear cress): ATR3, NADPH-dependent diflavin oxidoreductase 1 (Q6NPS8; physiological direction left-to-right; by sequence model)
- Aspergillus fumigatus (strain ATCC MYA-4609 / CBS 101355 / FGSC A1100 / Af293) (Neosartorya fumigata): tah18, NADPH-dependent diflavin oxidoreductase 1 (Q4WU59; physiological direction left-to-right; by sequence model)
- Aspergillus nidulans (strain FGSC A4 / ATCC 38163 / CBS 112.46 / NRRL 194 / M139) (Emericella nidulans): tah18, NADPH-dependent diflavin oxidoreductase 1 (Q5BB41; physiological direction left-to-right; by sequence model)
- Bos taurus (Bovine): NDOR1, NADPH-dependent diflavin oxidoreductase 1 (Q1JPJ0; physiological direction left-to-right; by sequence model)
- Candida albicans (strain SC5314 / ATCC MYA-2876) (Yeast): TAH18, NADPH-dependent diflavin oxidoreductase 1 (Q5AD27; physiological direction left-to-right; by sequence model)
- Candida glabrata (strain ATCC 2001 / BCRC 20586 / JCM 3761 / NBRC 0622 / NRRL Y-65 / CBS 138) (Yeast) (Nakaseomyces glabratus): TAH18, NADPH-dependent diflavin oxidoreductase 1 (Q6FRH1; physiological direction left-to-right; by sequence model)
- Cryptococcus deneoformans (strain B-3501A) (Cryptococcus neoformans var. neoformans serotype D): TAH18, NADPH-dependent diflavin oxidoreductase 1 (P0CP13; physiological direction left-to-right; by sequence model)
- Cryptococcus deneoformans (strain JEC21 / ATCC MYA-565) (Cryptococcus neoformans var. neoformans serotype D): TAH18, NADPH-dependent diflavin oxidoreductase 1 (P0CP12; physiological direction left-to-right; by sequence model)
- Danio rerio (Zebrafish) (Brachydanio rerio): ndor1, NADPH-dependent diflavin oxidoreductase 1 (Q6PFP6; physiological direction left-to-right; by sequence model)
- Debaryomyces hansenii (strain ATCC 36239 / CBS 767 / BCRC 21394 / JCM 1990 / NBRC 0083 / IGC 2968) (Yeast) (Torulaspora hansenii): TAH18, NADPH-dependent diflavin oxidoreductase 1 (Q6BR77; physiological direction left-to-right; by sequence model)
- Dictyostelium discoideum (Social amoeba): redC, NADPH-dependent diflavin oxidoreductase 1 (Q54JL0; physiological direction left-to-right; by sequence model)
- Eremothecium gossypii (strain ATCC 10895 / CBS 109.51 / FGSC 9923 / NRRL Y-1056) (Yeast) (Ashbya gossypii): TAH18, NADPH-dependent diflavin oxidoreductase 1 (Q75B78; physiological direction left-to-right; by sequence model)
- Gibberella zeae (strain ATCC MYA-4620 / CBS 123657 / FGSC 9075 / NRRL 31084 / PH-1) (Wheat head blight fungus) (Fusarium graminearum): TAH18, NADPH-dependent diflavin oxidoreductase 1 (Q4HZQ1; physiological direction left-to-right; by sequence model)
- Kluyveromyces lactis (strain ATCC 8585 / CBS 2359 / DSM 70799 / NBRC 1267 / NRRL Y-1140 / WM37) (Yeast) (Candida sphaerica): TAH18, NADPH-dependent diflavin oxidoreductase 1 (Q6CVG8; physiological direction left-to-right; by sequence model)
- Mus musculus (Mouse): Ndor1, NADPH-dependent diflavin oxidoreductase 1 (A2AI05; physiological direction left-to-right; by sequence model)
- Mycosarcoma maydis (Corn smut fungus) (Ustilago maydis): TAH18, NADPH-dependent diflavin oxidoreductase 1 (Q4P3D8; physiological direction left-to-right; by sequence model)
- Schizosaccharomyces pombe (strain 972 / ATCC 24843) (Fission yeast): tah18, NADPH-dependent diflavin oxidoreductase 1 (O94613; physiological direction left-to-right; by sequence model)
- Xenopus laevis (African clawed frog): ndor1, NADPH-dependent diflavin oxidoreductase 1 (Q6NRG5; physiological direction left-to-right; by sequence model)
- Yarrowia lipolytica (strain CLIB 122 / E 150) (Yeast) (Candida lipolytica): TAH18, NADPH-dependent diflavin oxidoreductase 1 (Q6CCH0; physiological direction left-to-right; by sequence model)

Literature: PMID:20802492, PMID:23596212
